Adrbk1: innate immunity interactions
Curated in InnateDB. Organism: Mus musculus.

- Cd40 physically associates with Adrbk1 (physical association). anti bait coimmunoprecipitation, T cell, spleen, PMID 22685601